Spermidine biosynthesis in Escherichia coli O127:H6 (strain E2348/69 / EPEC)

Class: Amine and polyamine biosynthesis

Sub-pathway: spermidine from putrescine
Step 1 of 1: Polyamine aminopropyltransferase, gene speE (E2348C_0124), UniProt B7UIG9, EC 2.5.1.16
  S-adenosyl 3-(methylsulfanyl)propylamine + putrescine = S-methyl-5'-thioadenosine + spermidine + H(+) [RHEA:12721]
  Location: Cytoplasm
  Function: Catalyzes the irreversible transfer of a propylamine group from the amino donor S-adenosylmethioninamine (decarboxy-AdoMet) to putrescine (1,4-diaminobutane) to yield spermidine.
  Evidence for the pathway: by sequence model
